Vapar_5644 - Comamonadaceae
Comamonadaceae, RegPrecise 3

Regulator family: GntR/MocR
Regulator type: Transcription factor
Genomes: Verminephrobacter eiseniae EF01-2 (2 genes); Variovorax paradoxus S110 (2 genes)
Most common sites: GCTTGTCATGGT-(12)-TCTTGCCCCTTA-(4)-AAACTGCCAGAT, TCATGGCCCATT-(12)-TCTTGGCTCTTT-(2)-AATGGTGCATCG

Regulated gene orthologs, most conserved first:
- PF07681 (hypothetical protein): 1 of 2 genomes (Veis_1595)
- PF02627 (Carboxymuconolactone decarboxylase): 1 of 2 genomes (Veis_1594)
- PF01370 (NAD-dependent epimerase/dehydratase): 1 of 2 genomes (Vapar_5643)
- PF07883 (Cupin 2 conserved barrel domain protein): 1 of 2 genomes (Vapar_5642)
